Reaction: apo-L-cysteinyl(84)-[C-phycoerythrin beta-subunit] + (2R,3E)-phycoerythrobilin = phycoerythrobilin-L-cysteinyl(84)-[C-phycoerythrin beta-subunit]
Not balanced or not checked.
Compounds:
- apo-L-cysteinyl(84)-[C-phycoerythrin beta-subunit] (MNXM1090266; rheaG:11233)
- (2R,3E)-phycoerythrobilin (MNXM728550; chebi:85276), C33H36N4O6, charge -2, SMILES C=CC1=C(C)[C@@H](CC2=C(C)C(CCC(=O)[O-])=C(/C=C3\N=C(/C=C4\NC(=O)[C@H](C)\C4=C/C)C(C)=C3CCC(=O)[O-])N2)NC1=O
- phycoerythrobilin-L-cysteinyl(84)-[C-phycoerythrin beta-subunit] (MNXM1090273; rheaG:11242)

The same reaction in each source database:
- Rhea: phycoerythrobilin-L-cysteinyl(84)-[C-phycoerythrin beta-subunit] = apo-L-cysteinyl(84)-[C-phycoerythrin beta-subunit] + (2R,3E)-phycoerythrobilin

Names: phycobiliprotein cysteine-84 phycobilin lyase
EC numbers: 4.4.1.29 (phycobiliprotein cysteine-84 phycobilin lyase)
Source identifiers: Rhea 45508
MetaNetX MNXR168687
